Serotonin 1A Receptor Agonism leading to Anti-depressant Activity via Ca Channel Inhibition
Adverse outcome pathway 236, AOP-Wiki. Short name: Serotonin 1A Receptor Agonism to Anti-depressant Activity via Ca Channel

Abstract:
Serotonin receptors are well understood GPCRs which trigger cellular signalling via G-proteins. The released G Proteins move to effectors in the cell to initiate their function. For the Gβγ, one of these is the Ca2+ ion channel. The inhibition of Ca ion channels prevents the flow of Ca2+ ions into neurons, a key step in the release of neurotransmitters which carry the signal across the synapse to another neuron. A reduction in the ability of neurons to transmit signals between one another causes an emotional suppressant effect in the individual. Serotonin 1A receptors are found in the brain explaining their link to emotional response.
This putative AOP has been constructed using literature knowledge to provide qualitative information to link in silico predictions to adverse outcomes.

Events in order:
1. Molecular initiating event: Serotonin 1A Receptor Agonism [molecular level]
2. Key event: Release of G Proteins [cellular level]
3. Key event: Inhibition of N-type Ca ion channels [cellular level]
4. Key event: Inhibition of neurotransmitter vesicle release [cellular level]
5. Adverse outcome: Anti-depressant Activity [individual level]

Causal links:
- Serotonin 1A Receptor Agonism leads to Release of G Proteins (adjacent, evidence high)
- Release of G Proteins leads to Inhibition of N-type Ca ion channels (adjacent, evidence high)
- Inhibition of N-type Ca ion channels leads to Inhibition of neurotransmitter vesicle release (adjacent, evidence high)
- Inhibition of neurotransmitter vesicle release leads to Anti-depressant Activity (non-adjacent, evidence high)

Overall assessment:
Below direct quotes from literature sources provide evidence for each KE and KER.
Serotonin 1A receptor agonism leading to release of G proteins
“there are five known subtypes (of 5HT receptors), all of which are highly conserved and signal through pertussis toxin (PTX)-sensitive Gi/Go proteins” PR Albert 2001
“The 5-HT1 receptors couple to Gi/Go proteins to mediate a range of actions that include classic inhibitory and cell-specific pathways” PR Albert 2001
“The heptahelical, serotonin 1A receptor couples mainly to pertussis toxin (PTX)-sensitive G proteins, such as Gi and Go” T Adayev 2003
“5-HT 1A receptors are coupled to the Gi family of G proteins, which include pertussis toxin-sensitive Gi 1 , Gi 2 , Gi 3 and Go, and pertussis toxin-insensitive Gz proteins” JG Hensler 2003
“The 5-HT 1A receptors activate G i /G o proteins” Z Chilmonczyk 2015
Release of G proteins leading to inhibition of N-type Ca ion channel
“activation of 5HT 1A receptors leads to inhibition of N-type Ca channels” SO Ogren 2007
“A ubiquitous pathway is…Gβγ-induced…closing of Ca2+ channels occur mainly in neuroendocrine cells” PR Albert 2001
“the 5HT 1A… couples via Go, but not Gi, to inhibition of L-type Ca2+ channel activation. This coupling presumably occurs via G-beta-gamma subunit interaction with the channel alpha-1 subunit” PR Albert 2001
“In addition, agonist binding to this receptor causes inhibition of N-type Ca-channels” T Adayev 2003
“5-HT1A signaling inhibits L-type voltage-dependent Ca2+ channel through a G-protein-mediated diffusible cytosolic messenger, and by this way abrogate Ca2+ entry into nerve cells” E Lacivita 2008
5-HT 1A receptor activation also inhibits voltage-gated calcium channel activity to reduce calcium entry. 5-HT 1A receptor-mediated inhibition of Ca 2+ currents in dorsal raphe was found to be inhibited by a peptide inhibitor of G protein βγ subunit” Z Chilmonczyk 2015
Inhibition of N-type Ca ion channel leading to inhibition of neurotransmitter vesicle release
“(N-type) Ca2+ channels are known to mediate… presynaptic transmitter release at lamprey synapses” RH Hill 2003
Inhibition of neurotransmitter vesicle release leading to anti-depressant activity
“These agents (5-HT 1A Agonists) comprise a class of psychoactive agents with both anxiolytic and antidepressant effects” JG Hensler 2003
“It should also be noted that the 5-HT 1A receptor cooperates with other signal transduction systems (like the 5-HT 1B or 5-HT 2A/2B/2C receptors, the GABAergic and the glutaminergic systems), which also contribute to its antidepressant and/or anxiolytic activity” Z Chilmonczyk 2015
“5-HT 1A receptors are deeply involved in the mechanism of action of antidepressant drugs” P Celada 2003
Neuronal Location
“5-HT1A receptors are deeply involved in the mechanism of action of antidepressant drugs. They occur in mammalian brain in 2 different populations: on 5-HT neurons of the midbrain raphe nuclei (autoreceptors) and on neurons postsynaptic to 5-HT nerve terminals, mainly in cortico-limbic areas. In both regions, 5-HT1A receptors have a somatodendritic location. The activation of 5-HT1A receptors increases potassium conductance, thus hyperpolarizing the neuronal membrane and reducing the firing rate of serotonergic and pyramidal neurons in the cortex and hippocampus” P Celada 2004

References:
Adayev T., Ray I., Sondhi R., Sobocki T., Banerjee P. (2003) Biochim. Biophys. Acta-Molecular Cell Res. 1640, 8.
Albert P.R., Tiberi M. (2001) Trends Endocrinol. Metab. 12, 453.
Celada P., Puig M.V., Amargós-Bosch M., Adell A., Artigas F. (2004) J. Psychiatry Neurosci. 29, 252.
Chilmonczyk Z., Bojarski A.J., Pilc, A., and Sylte, I. (2015) Int. J. Mol. Sci. 16, 18474.
Hensler J.G. (2003) Life Sci. 72, 1665.
Hill R.H., Svensson E., Dewael Y., Grillner S. (2003) Eur. J. Neurosci. 18, 2919.
Lacivita E., Leopoldo M., Berardi F., Perrone R. (2008) Curr. Top. Med. Chem. 8, 1024.
Ögren S.O., Razani H., Elvander-Tottie E., Kehr J. (2007) Physiol. Behav. 92, 172.